BRCA1-CtIP-CtBP complex
Homo sapiens, CORUM

BRCA1 binds to CtBP through CtIP. Binding of BRCA1 to CtIP/CtBP is critical in mediating transcriptional regulation of p21 in response to DNA damage.

Functions: nucleus; DNA repair; regulation of DNA-templated transcription; DNA damage response; regulation of RNA biosynthetic process
Disease: BRCA1 is involved in breast cancer.
Purification: anti bait coimmunoprecipitation
Reference: PMID 10196224

Subunits (3):
- BRCA1 (BRCA1 DNA repair associated): Breast cancer type 1 susceptibility protein
- CTBP1 (C-terminal binding protein 1): C-terminal-binding protein 1
- RBBP8 (RB binding protein 8, endonuclease): DNA endonuclease RBBP8
